N-(1,3-dimethylbutyl)-N'-phenyl-p-phenylenediamine quinone
Oncorhynchus mykiss, Comparative Toxicogenomics Database, MeSH C000729973

N-(1,3-dimethylbutyl)-N'-phenyl-p-phenylenediamine quinone results in increased expression of mRNA:
- ACHE, DRD2A, GABRA1 (PMID 38185590)

N-(1,3-dimethylbutyl)-N'-phenyl-p-phenylenediamine quinone affects the expression of mRNA:
- ADRA1AB, TH (PMID 38185590)

Effects on cell and tissue processes:
- N-(1,3-dimethylbutyl)-N'-phenyl-p-phenylenediamine quinone results in decreased gamma-aminobutyric acid biosynthetic process, in Brain (PMID 38185590)
- N-(1,3-dimethylbutyl)-N'-phenyl-p-phenylenediamine quinone affects glutamate biosynthetic process, in Brain (PMID 38185590)
- N-(1,3-dimethylbutyl)-N'-phenyl-p-phenylenediamine quinone affects locomotory behavior (PMID 38185590)
- [N-(1,3-dimethylbutyl)-N'-phenyl-p-phenylenediamine quinone results in increased expression of ACHE mRNA] which results in increased negative regulation of acetylcholine biosynthetic process, in Brain (PMID 38185590)
- N-(1,3-dimethylbutyl)-N'-phenyl-p-phenylenediamine quinone results in increased negative regulation of dopamine biosynthetic process, in Brain (PMID 38185590)
- N-(1,3-dimethylbutyl)-N'-phenyl-p-phenylenediamine quinone results in increased negative regulation of serotonin biosynthetic process, in Brain (PMID 38185590)
- N-(1,3-dimethylbutyl)-N'-phenyl-p-phenylenediamine quinone results in decreased norepinephrine biosynthetic process, in Brain (PMID 38185590)
- N-(1,3-dimethylbutyl)-N'-phenyl-p-phenylenediamine quinone affects organelle organization, in Gills, Cell Line, Organelles (PMID 39842856)
- N-(1,3-dimethylbutyl)-N'-phenyl-p-phenylenediamine quinone results in increased positive regulation of acetylcholine biosynthetic process, in Brain (PMID 38185590)
- N-(1,3-dimethylbutyl)-N'-phenyl-p-phenylenediamine quinone affects swimming behavior, in Brain, Gills (PMID 38185590)
